Liquid–liquid phase separation in tumor biology
Liquid–liquid phase separation in tumor biology. Xuhui Tong, et al. Signal Transduct Target Ther. 2022;7:221. PMC9270353, F2

LLPS supports various DNA damage response (DDR) mediator to form DNA repair foci in different pathways. (Left) MRE11–RAD50–NBS1 complexes bind to the exposed DNA damage sites to initiate the pathway. Subsequently, the damage-induced lncRNAs (dilncRNAs) and P53-binding protein 1 (53BP1) are recruited to the DDR site to promote the formation of DNA damage repair foci via LLPS. (Right) Nucleation of PAR with FUS and 53BP1 at DDR sites forms liquid-like compartments and facilitates subsequent signaling and repair

Candidate Homo sapiens genes, from OCR of the figure and alias matching: ATM, RAD50, MRE11, FUS
